# NarP regulon

Organism: Haemophilus ducreyi 35000HP
Source: RegPrecise 3
Regulator type: Transcription factor
Regulation mode: activator (repressor)
Size: 28 genes in 10 operons
Method: comparative genomics reconstruction; positions are relative to the first gene's start codon

Regulated operons:
- mdh. Site: TAACCATTTATGATTA at -25 (score 4.4). Genes: mdh (HD0264): Malate dehydrogenase (EC 1.1.1.37).
- ccmA-ccmB-ccmC-ccmD. Site: TACCTCTAAAGAAGTA at -85 (score 4.5). Genes: ccmA (HD0786): ABC transporter involved in cytochrome c biogenesis, ATPase component CcmA; ccmB (HD0787): ABC transporter involved in cytochrome c biogenesis, CcmB subunit; ccmC (HD0789): Cytochrome c-type biogenesis protein CcmC, putative heme lyase for CcmE; ccmD (HD0790): Cytochrome c-type biogenesis protein CcmD, interacts with CcmCE.
- ccmE-ccmF. Sites: TACTTCTTTATAGGTA at -133 (score 4.8); TAATTTTTTTGTGTGA at -43 (score 4.1). Genes: ccmE (HD0791): Cytochrome c-type biogenesis protein CcmE, heme chaperone; ccmF (HD0792): Cytochrome c heme lyase, subunit CcmF.
- dcuB. Site: TACCTCTCTTGAGGTA at -96 (score 4.5). Genes: dcuB (HD0237): C4-dicarboxylate transporter.
- cydA-cydB. Site: TTCTTATTTAGGGTTA at -153 (score 4.2). Genes: cydA (HD1782): Cytochrome d ubiquinol oxidase subunit I (EC 1.10.3.-); cydB (HD1781): Cytochrome d ubiquinol oxidase subunit II (EC 1.10.3.-).
- nqrA-nqrB-nqrC-nqrD-nqrE-nqrF. Site: TACTACTTTTGAGTTA at -307 (score 4.5). Genes: nqrA (HD0379): Na(+)-translocating NADH-quinone reductase, subunit A (EC 1.6.5.-); nqrB (HD0380): Na(+)-translocating NADH-quinone reductase, subunit B (EC 1.6.5.-); nqrC (HD0381): Na(+)-translocating NADH-quinone reductase, subunit C (EC 1.6.5.-); nqrD (HD0382): Na(+)-translocating NADH-quinone reductase, subunit D (EC 1.6.5.-); nqrE (HD0383): Na(+)-translocating NADH-quinone reductase, subunit E (EC 1.6.5.-); nqrF (HD0384): Na(+)-translocating NADH-quinone reductase, subunit F (EC 1.6.5.-).
- napF-napD-napA-napG-napH-napB-napC. Site: TACCTAAATGGAGTGA at -80 (score 4.3). Genes: napF (HD0072): Periplasmic nitrate reductase, ferredoxin-type protein NapF; napD (HD0073): Periplasmic nitrate reductase component NapD; napA (HD0074): Periplasmic nitrate reductase precursor (EC 1.7.99.4); napG (HD0076): Periplasmic nitrate reductase, ferredoxin-type protein NapG; napH (HD0077): Periplasmic nitrate reductase, polyferredoxin NapH; napB (HD0078): Nitrate reductase cytochrome c550-type subunit; napC (HD0079): Cytochrome c-type protein NapC.
- focA-pflB. Site: TACCTCAATTTAATTG at -95 (score 4.2). Genes: focA (HD0991): Formate transporter, FNT family; pflB (HD0990): Pyruvate formate-lyase (EC 2.3.1.54).
- torY-torZ. Site: TACCTAATTTGCGTTA at -143 (score 4.4). Genes: torY (HD1393): Biotin sulfoxide reductase, cytochrome c-type; torZ (HD1394): Biotin sulfoxide reductase.
- arcA. Site: TAACCCTTTCTAGTGG at -110 (score 4.1). Genes: arcA (HD0278): Anaerobic metabolism transcriptional regulator arcA, OmpR family.

Biological process: Nitrate and nitrite respiration
Effector: Nitrite; Nitrate
Regulator family: LuxR
Regulator locus tag: HD0305
Regulog: NarP - Pasteurellales
